Purine nucleoside salvage in Plasmodium vivax (strain Salvador I)

Class: Purine metabolism

Member: Adenosine deaminase, gene ADA, UniProt A5KE01, EC 3.5.4.4, 3.5.4.31
  adenosine + H2O + H(+) = inosine + NH4(+) [RHEA:24408] PMID:19728741
  S-methyl-5'-thioadenosine + H2O + H(+) = S-methyl-5'-thioinosine + NH4(+) [RHEA:25025] PMID:19728741
  Cofactors: Zn(2+)
  Regulation: Inhibited by coformycin and methylthiocoformycin (MT-coformycin).
  Evidence for the pathway: experimental (PMID:19728741)
Member: Purine nucleoside phosphorylase, gene PNP, UniProt A5K9M4, EC 2.4.2.1
  inosine + phosphate = alpha-D-ribose 1-phosphate + hypoxanthine [RHEA:27646] PMID:19575810
  guanosine + phosphate = alpha-D-ribose 1-phosphate + guanine [RHEA:13233] PMID:19575810
  2'-deoxyguanosine + phosphate = 2-deoxy-alpha-D-ribose 1-phosphate + guanine [RHEA:27738] PMID:19575810
  2'-deoxyinosine + phosphate = 2-deoxy-alpha-D-ribose 1-phosphate + hypoxanthine [RHEA:27750] PMID:19575810
  Function: As part of the purine salvage pathway, catalyzes the phosphorolytic breakdown of the N-glycosidic bond in the beta-(deoxy)ribonucleoside molecules, with the formation of the corresponding free purine bases and pentose-1-phosphate (PubMed:19575810). Preferentially acts on inosine and guanosine, and to a lesser extent on 2'-deoxyinosine and 2'-deoxyguanosine (PubMed:19575810).
  Evidence for the pathway: experimental (PMID:19575810)
